Equation: N-acetyl-beta-D-mannosaminyl-(1->4)-N-acetyl-alpha-D-glucosaminyl di-trans,octa-cis-undecaprenyl diphosphate + CDP-glycerol = 4-O-[(2R)-glycerylphospho]-N-acetyl-beta-D-mannosaminyl-(1->4)-N-acetyl-alpha-D-glucosaminyl di-trans,octa-cis-undecaprenyl diphosphate + CMP + H(+)
Left side:
- N-acetyl-beta-D-mannosaminyl-(1->4)-N-acetyl-alpha-D-glucosaminyl di-trans,octa-cis-undecaprenyl diphosphate [N-acetyl-β-D-mannosaminyl-(1→4)-N-acetyl-α-D-glucosaminyl undecaprenyl diphosphate(2−)]: CHEBI:132210; formula C71H116N2O17P2, charge -2; SMILES CC(=O)N[C@@H]1[C@H](O[C@H]2[C@H](O)[C@@H](NC(C)=O)[C@@H](OP(=O)([O-])OP(=O)([O-])OC/C=C(/C)CC/C=C(/C)CC/C=C(/C)CC/C=C(/C)CC/C=C(/C)CC/C=C(/C)CC/C=C(/C)CC/C=C(/C)CC/C=C(\C)CC/C=C(\C)CCC=C(C)C)O[C@@H]2CO)O[C@H](CO)[C@@H](O)[C@@H]1O
- CDP-glycerol [(2R)-CDP-glycerol(2−)]: CHEBI:58311; formula C12H19N3O13P2, charge -2; SMILES Nc1ccn([C@@H]2O[C@H](COP(=O)([O-])OP(=O)([O-])OC[C@H](O)CO)[C@@H](O)[C@H]2O)c(=O)n1
Right side:
- 4-O-[(2R)-glycerylphospho]-N-acetyl-beta-D-mannosaminyl-(1->4)-N-acetyl-alpha-D-glucosaminyl di-trans,octa-cis-undecaprenyl diphosphate [4-O-[(2R)-1-glycerylphosphonato]-N-acetyl-β-D-mannosaminyl-(1→4)-N-acetyl-α-D-glucosaminyl undecaprenyl diphosphate(3−)]: CHEBI:132211; formula C74H122N2O22P3, charge -3; SMILES CC(=O)N[C@H]1[C@@H](OP(=O)([O-])OP(=O)([O-])OC/C=C(/C)CC/C=C(/C)CC/C=C(/C)CC/C=C(/C)CC/C=C(/C)CC/C=C(/C)CC/C=C(/C)CC/C=C(/C)CC/C=C(\C)CC/C=C(\C)CCC=C(C)C)O[C@H](CO)[C@@H](O[C@@H]2O[C@H](CO)[C@@H](OP(=O)([O-])OC[C@H](O)CO)[C@H](O)[C@H]2NC(C)=O)[C@@H]1O
- CMP [cytidine 5'-monophosphate(2−)]: CHEBI:60377; formula C9H12N3O8P, charge -2; SMILES Nc1ccn([C@@H]2O[C@H](COP(=O)([O-])[O-])[C@@H](O)[C@H]2O)c(=O)n1
- H(+) [hydron]: CHEBI:15378; formula H, charge 1; SMILES [H+]
Reaction SMILES (left to right): CC(=O)N[C@@H]1[C@H](O[C@H]2[C@H](O)[C@@H](NC(C)=O)[C@@H](OP(=O)([O-])OP(=O)([O-])OC/C=C(/C)CC/C=C(/C)CC/C=C(/C)CC/C=C(/C)CC/C=C(/C)CC/C=C(/C)CC/C=C(/C)CC/C=C(/C)CC/C=C(\C)CC/C=C(\C)CCC=C(C)C)O[C@@H]2CO)O[C@H](CO)[C@@H](O)[C@@H]1O.NC1=NC(=O)N([C@@H]2O[C@H](COP(=O)([O-])OP(=O)([O-])OC[C@H](O)CO)[C@@H](O)[C@H]2O)C=C1>>CC(=O)N[C@H]1[C@@H](OP(=O)([O-])OP(=O)([O-])OC/C=C(/C)CC/C=C(/C)CC/C=C(/C)CC/C=C(/C)CC/C=C(/C)CC/C=C(/C)CC/C=C(/C)CC/C=C(/C)CC/C=C(\C)CC/C=C(\C)CCC=C(C)C)O[C@H](CO)[C@@H](O[C@@H]2O[C@H](CO)[C@@H](OP(=O)([O-])OC[C@H](O)CO)[C@H](O)[C@H]2NC(C)=O)[C@@H]1O.NC1=NC(=O)N([C@@H]2O[C@H](COP(=O)([O-])[O-])[C@@H](O)[C@H]2O)C=C1.[H+]
Status: approved, chemically balanced.

Enzymes curated in Swiss-Prot (3 proteins, 3 organisms):
- Bacillus subtilis (strain 168): tagB (P27621; experimental; PMID:16150696, PMID:17163636)
- Staphylococcus aureus (strain NCTC 8325 / PS 47): tarB (Q2G2X4; experimental; PMID:18215769)
- Bacillus spizizenii (strain ATCC 23059 / NRRL B-14472 / W23) (Bacillus subtilis subsp. spizizenii): tarB (Q8RKI8; by similarity)

Literature: PMID:16150696, PMID:17660278, PMID:17163636, PMID:18215769

Enzyme classification: EC 2.7.8.44, teichoic acid glycerol-phosphate primase
Cross-references: MetaCyc TEICHOICSYN3-RXN
Rhea entry RHEA:33815.
